Caption: Schematic of the PG biogenesis pathway in E. coli. Synthesis of PG precursors begins in the cytoplasm where nucleotide-linked precursors UDP-N-acetylglucosamine and UDP-N-acetylmuramic acid-l-Ala-γ-d-Glu-A2pm-d-Ala-d-Ala are made. The latter precursor is linked to Und-P by MraY to generate lipid I. Then, MurG utilizes lipid I and UDP-N-acetylglucosamine to synthesize lipid II. A lipid II flippase translocates lipid II across the inner membrane (IM) so that transglycosylases (TG) can polymerize the disaccharide-pentapeptide into glycan chains. In addition, TPs catalyze peptide bonds between stem peptides that are properly oriented in adjacent glycan chains, while CPs remove the terminal d-Ala residue of stem peptides. For more detailed description, refer to relevant reviews.,,
Paper: Lipid Flippases for Bacterial Peptidoglycan Biosynthesis. Natividad Ruiz. Lipid Insights. 2015;8(Suppl 1):21-31. PMC4714577, F2
Pathway figure: Schematic of the PG biogenesis pathway in E
